Relations of Homo sapiens RBM38 in PhosphoSitePlus, through Pathway Commons

RBM38 has its phosphorylation controlled by GSK3B [PMID 24142875, 25622105, 25823026, 30567739, 33472892, 33664057 and 1 more].